# HrcA regulon

Organism: Pediococcus pentosaceus ATCC 25745
Source: RegPrecise 3
Regulator type: Transcription factor
Regulation mode: repressor
Size: 7 genes in 3 operons
Method: comparative genomics reconstruction; positions are relative to the first gene's start codon

Regulated operons:
Operon hrcA-grpE-dnaK-dnaJ
  Site: TTAGCACTCCAACTTTCTAAGTGCTAA at -41 (score 6.4)
  hrcA (PEPE_0894): Heat shock response transcriptional regulator HrcA, HrcA family
  grpE (PEPE_0895): Heat shock protein GrpE
  dnaK (PEPE_0896): Chaperone protein DnaK
  dnaJ (PEPE_0897): Chaperone protein DnaJ
Operon groS-groL
  Site: TTAGCACTTAGAGATGACGAGTGCTAA at -65 (score 6.3)
  groS (PEPE_0420): Heat shock protein 60 family co-chaperone GroES
  groL (PEPE_0421): Heat shock protein 60 family chaperone GroEL
Operon clpC
  Site: TTAGCACTTTACTTAACAGAGTGCTAA at -122 (score 6.9)
  clpC (PEPE_0976): ATP-dependent Clp protease ATP-binding subunit ClpA

Biological process: Heat shock response
Effector: Heat shock
Regulator family: HrcA
Regulator locus tag: PEPE_0894
Regulog: HrcA - Lactobacillaceae
